Pathway figure: Immunological response to COVID-19 and its role as a predisposing factor in invasive aspergillosis
Paper: Immunological response to COVID-19 and its role as a predisposing factor in invasive aspergillosis. Mahin Tavakoli, et al. Curr Med Mycol. 2020 Dec;6(4):75-79. PMC8226042, F2

Caption: Schematic diagram representative a viral-fungal co-infection. this Coinfection can trigger cross activation of both MAPK and PI3 pathways leading to the suppression of proinflammatory cytokines and an increased level of IL10, reduced IL22 signaling, and ISG gene expression. In this pathway, AMB target IFITM, as the critical ISG products and increase fusion of the virus with host cell membrane and viral load.
